ATP + 3,4-Dihydroxybenzoate + Aryl-carrier protein <=> AMP + Diphosphate + 3,4-Dihydroxybenzoyl-[aryl-carrier protein]
KEGG reaction R12575

Equation
ATP + 3,4-Dihydroxybenzoate + Aryl-carrier protein <=> AMP + Diphosphate + 3,4-Dihydroxybenzoyl-[aryl-carrier protein]

Compounds
* ATP (C00002, C10H16N5O13P3)
* Diphosphate (C00013, H4P2O7)
* AMP (C00020, C10H14N5O7P)
* 3,4-Dihydroxybenzoate (C00230, C7H6O4)
* Aryl-carrier protein (C20665, HSR)
* 3,4-Dihydroxybenzoyl-[aryl-carrier protein] (C20883, C7H5O3SR)

Enzymes
* 3,4-dihydroxybenzoate---[aryl-carrier protein] ligase (EC 6.2.1.62)

Comment
* two-step reaction (see R12576+R12577)

Cross-references
* RHEA: 62463
